Exog (MGI:MGI:2143333)
GO-CAM causal activity model. Organism: Mus musculus.

Other statements:
- Exog (located in mitochondrion) [PMID 18614015]
- Exog (part of protein-containing complex) [PMID 25378300]